Reaction: 1-16:1(9Z)-2-lysophosphatidylcholine (MNXM1091650) + Triacylglycerol (16:1(9Z)/16:1(9Z)/16:1(9Z)) (MNXM1094195) = Phosphatidylcholine(16:1(9Z)/16:1(9Z)) (MNXM1093732) + 1,2-Diacyl-sn-glycerol (dihexadec-9-enoyl, n-C16:1) (MNXM3774)
Not balanced or not checked.
Compounds:
- 1-16:1(9Z)-2-lysophosphatidylcholine (MNXM1091650; biggM:1agpc161)
- Triacylglycerol (16:1(9Z)/16:1(9Z)/16:1(9Z)) (MNXM1094195; biggM:tag1619Z1619Z1619Z)
- Phosphatidylcholine(16:1(9Z)/16:1(9Z)) (MNXM1093732; biggM:pc161)
- 1,2-Diacyl-sn-glycerol (dihexadec-9-enoyl, n-C16:1) (MNXM3774; biggM:12dgr161), C35H64O5, charge 0, SMILES CCCCCCC=CCCCCCCCC(=O)OCC(CO)OC(=O)CCCCCCCC=CCCCCCC

The same reaction in each source database:
- BiGG: 1-16:1(9Z)-2-lysophosphatidylcholine + Triacylglycerol (16:1(9Z)/16:1(9Z)/16:1(9Z)) = 1,2-Diacyl-sn-glycerol (dihexadec-9-enoyl, n-C16:1) + Phosphatidylcholine(16:1(9Z)/16:1(9Z))

Names: Phospholipid: diacylglycerol acyltransferase (16:1(9Z)/16:1(9Z)/16:1(9Z))

Source identifiers: BiGG PLDAGAT_HDE_HDE_HDE_PC_3_c
MetaNetX MNXR161374
